Reaction: NADH (MNXM10) + H(+) (MNXM1) + Phellandral (MNXM74856) = (1S,2S,4R)-endo-fenchol (MNXM1371317) + NAD(+) (MNXM8)
Mass and charge balanced.

The same reaction in each source database:
- ModelSEED: NAD + Fenchyl alcohol = NADH + H+ + 4-isopropylcyclohexenecarbaldehyde

Names: alcohol dehydrogenase [NAD(P)+]; ALCOHOL-DEHYDROGENASE-NADP+-RXN.c.metaexp.CPD-12467_CPD-685_NAD_NADH; alcohol dehydrogenase [NAD(P)]; alcohol:NAD(P)+ oxidoreductase; aldehyde reductase (NADPH/NADH); retinal reductase; alcohol dehydrogenase [NAD(P)(+)]
EC numbers: 1.1.1.71 (alcohol dehydrogenase [NAD(P)(+)])
Source identifiers: ModelSEED rxn35893
MetaNetX MNXR181229
